Methionine de novo and salvage pathway
Homo sapiens pathway, WikiPathways WP3580
Classified as: classic metabolic pathway; methionine biosynthetic pathway

Methionine is an essential amino acid, which animals cannot synthesize. In bacteria and plants, methionine is synthesized from aspartate [MD:M00017]. S-Adenosylmethionine (SAM), synthesized from methionine and ATP, is a methyl group donor in many important transfer reactions including DNA methylation for regulation of gene expression. SAM may also be used to regenerate methionine in the methionine salvage pathway 

Pathway adapted from KEGG.

Proteins on this pathway have targeted assays available via the CPTAC Assay Portal.

How the pathway is wired:
- Spermidine -> [Cellular Proliferation] (dashed line)
- Spermidine -| pyruvate:AMD1 complex
- Spermine -> [Cellular Proliferation] (dashed line)
- Spermine -| pyruvate:AMD1 complex
- Ornithine => Putrescine + Carbon dioxide (catalysed by ODC1)
- Putrescine stimulates AMD1
- MTRR -> Cobalamin:MTR:Zinc complex
- Choline => Betaine (catalysed by FAD:CHDH complex)
- 5-Methylthioribulose 1-phosphate => 5-(methylthio)-2,3- Dioxopentyl phosphate + Water (catalysed by Zinc:APIP complex)
- 5-(methylthio)-2,3- Dioxopentyl phosphate + Water => 1,2-Dihydroxy-3-keto- 5-methylthiopentene + Phosphoric acid (catalysed by ENOPH1:Magnesium complex)
- 1,2-Dihydroxy-3-keto- 5-methylthiopentene + Oxygen => 2-Oxo-4- methylthiobutanoic acid + Formic acid (catalysed by Iron:ADI1 complex)
- 1,2-Dihydroxy-3-keto- 5-methylthiopentene + Oxygen => 3-Methylthiopropionic acid + Formic acid + Carbon monoxide (catalysed by Nickel:ADI1 complex)
- 2-Oxo-4- methylthiobutanoic acid + L-Glutamic acid => L-Methionine + Oxoglutaric acid (catalysed by TAT:Pyridoxal 5'-phosphate complex)
- L-Methionine + Oxygen + Water + Hydrogen peroxide => 2-Oxo-4- methylthiobutanoic acid + Ammonia (catalysed by FAD:IL4I1 complex)
- L-Methionine is linked to L-Methionine
- L-Methionine + Water + ATP => S-Adenosylmethionine + Diphosphate + Phosphate (catalysed by magnesium:potassium:MAT1A complex)
- L-Methionine + ATP + Water => S-Adenosylmethionine + Diphosphate + Phosphate (catalysed by MAT2A:MAT2B:Potassium complex)
- L-Methionine <-> Protein-bound Methionine (dashed line)
- L-Methionine + Water + Thioredoxin disulfide => Methionine sulfoxide + Thioredoxin (TXN) (dashed line)
- Protein-bound Methionine + Thioredoxin disulfide + Water => Protein-bound Methionine sulfoxide + Thioredoxin (TXN) (dashed line)
- Protein-bound Methionine sulfoxide => Protein-bound Methionine + Thioredoxin disulfide + Water (with Thioredoxin (TXN); catalysed by (MSRA, MSRB2, MSRB3))
- Methionine sulfoxide => L-Methionine + Thioredoxin disulfide + Water (with Thioredoxin (TXN); catalysed by (MSRA, MSRB2, MSRB3))
- S-Adenosylmethionine => S-Adenosylmethioninamine + Carbon dioxide (catalysed by pyruvate:AMD1 complex)
- S-Adenosylmethionine => S-Adenosylhomocysteine (also taking part, side not shown in the drawing: Metabolite, Methylated Metabolite; catalysed by Methyltranferases)
- S-Adenosylmethioninamine + Putrescine => 5'-Methylthioadenosine + Spermidine (catalysed by SRM)
- S-Adenosylmethioninamine + Spermidine => 5'-Methylthioadenosine + Spermine (catalysed by SMS)
- 5'-Methylthioadenosine + Phosphate => 5-Methylthioribose 1-phosphate + Adenine (catalysed by MTAP)
- 5-Methylthioribose 1-phosphate => 5-Methylthioribulose 1-phosphate (catalysed by MRI1)
- S-Adenosylhomocysteine -| Methyltranferases
- S-Adenosylhomocysteine + Water <=> Homocysteine + Adenosine (catalysed by AHCY:NAD complex)
- Homocysteine + Betaine => L-Methionine + Dimethylglycine (catalysed by Zinc:BHMT complex)
- Homocysteine + 5-Methyltetrahydrofolic acid => L-Methionine + Tetrahydrofolic acid (catalysed by Cobalamin:MTR:Zinc complex)

Also drawn, without a connecting line: cobalt(2+) ion; magnesium

Members (23): MTRR, MAT2A, MAT2B, AHCY, MTR, BHMT, CHDH, MSRA, MSRB2, MSRB3, TXN, AMD1, TAT, IL4I1, ODC1, SRM, SMS, MTAP, MRI1, APIP, ADI1, ENOPH1, MAT1A

Compounds: FAD, magnesium, Methylated Metabolite, Dimethylglycine, potassium, Metabolite, S-Adenosylmethionine, L-Methionine, S-Adenosylhomocysteine, Homocysteine, NAD, Cobalamin, Zinc, Choline, Betaine, Adenosine, Water, ATP, Diphosphate, Phosphate, 5-Methyltetrahydrofolic acid, Tetrahydrofolic acid, Methionine sulfoxide, Protein-bound Methionine sulfoxide, Protein-bound Methionine, Thioredoxin disulfide, S-Adenosylmethioninamine, 2-Oxo-4- methylthiobutanoic acid, pyruvate, Carbon dioxide, Pyridoxal 5'-phosphate, Oxoglutaric acid, L-Glutamic acid, Ammonia, Hydrogen peroxide, Oxygen, 1,2-Dihydroxy-3-keto- 5-methylthiopentene, 5-(methylthio)-2,3- Dioxopentyl phosphate, 5-Methylthioribulose 1-phosphate, 5'-Methylthioadenosine, 5-Methylthioribose 1-phosphate, Ornithine, Putrescine, Spermidine, Spermine, Adenine, Iron, Formic acid, Magnesium, Phosphoric acid, 3-Methylthiopropionic acid, Carbon monoxide, Nickel, Potassium, cobalt(2+) ion

Linked pathways: Cellular Proliferation
Diagram labels: Methionine Salvage Pathway; Polyamine Biosynthesis; Free/Protein Methionine Equilibrium; Protein synthesis; ROS; Protein-bound methionine; DNA, RNA & Protein Methylation; Folic Acid Cycle; Methionine De Novo Pathway
References:
- Cysteine and methionine metabolism https://www.kegg.jp/dbget-bin/www_bget?pathway+map00270. KEGG Pathway map00270
- Alvarez L et al. (1993) Characterization of a full-length cDNA encoding human liver S-adenosylmethionine synthetase: tissue-specific gene expression and mRNA levels in hepatopathies. Biochem J. PMID 8393662